Organism: Bacillus cereus (strain ZK / E33L)

Sub-pathway: S-adenosyl-L-methionine from L-methionine
Step 1 of 1: S-adenosylmethionine synthase, gene metK (BCE33L4517), UniProt Q632S5, EC 2.5.1.6
  L-methionine + ATP + H2O = S-adenosyl-L-methionine + phosphate + diphosphate [RHEA:21080]
  Cofactors: Mg(2+), K(+)
  Location: Cytoplasm
  Evidence for the pathway: by sequence model

Pathway: S-adenosyl-L-methionine biosynthesis (amino-acid biosynthesis) in Bacillus cereus (strain ZK / E33L).
